# Fission

Organism: Homo sapiens
Source: MitoCarta3.0 (Rath et al. 2021, PMID:33174596)

Members (15):
- ARMC10 (armadillo repeat containing 10): (outer membrane)
- DNM1L (dynamin 1L): (outer membrane)
- FIS1 (fission, mitochondrial 1): (outer membrane)
- MFF (mitochondrial fission factor): (outer membrane)
- MIEF1 (mitochondrial elongation factor 1): (outer membrane, matrix)
- MIEF2 (mitochondrial elongation factor 2): (outer membrane)
- MTFP1 (mitochondrial fission process 1): (membrane)
- MTFR1 (mitochondrial fission regulator 1): (membrane)
- MTFR2 (mitochondrial fission regulator 2): (membrane)
- MUL1 (mitochondrial E3 ubiquitin protein ligase 1): (outer membrane)
- OMA1 (OMA1 zinc metallopeptidase): (inner membrane)
- RAB24 (RAB24, member RAS oncogene family): (outer membrane)
- SLC25A46 (solute carrier family 25 member 46): (outer membrane)
- SPIRE1 (spire type actin nucleation factor 1): (outer membrane)
- STX17 (syntaxin 17): (outer membrane)

Parent terms: is a Mitochondrial dynamics and surveillance
